succinyl-CoA--L-malate CoA-transferase
Rhea reaction RHEA:38283

Enzyme classification: EC 2.8.3.22, succinyl-CoA--L-malate CoA-transferase
Equation: itaconate + succinyl-CoA = itaconyl-CoA + succinate
Left side:
- itaconate [itaconate(2−)]: CHEBI:17240; formula C5H4O4, charge -2; SMILES C=C(CC(=O)[O-])C(=O)[O-]
- succinyl-CoA [succinyl-CoA(5−)]: CHEBI:57292; formula C25H35N7O19P3S, charge -5; SMILES CC(C)(COP(=O)([O-])OP(=O)([O-])OC[C@H]1O[C@@H](n2cnc3c(N)ncnc32)[C@H](O)[C@@H]1OP(=O)([O-])[O-])[C@@H](O)C(=O)NCCC(=O)NCCSC(=O)CCC(=O)[O-]
Right side:
- itaconyl-CoA [itaconyl-CoA(5−)]: CHEBI:57381; formula C26H35N7O19P3S, charge -5; SMILES C=C(CC(=O)SCCNC(=O)CCNC(=O)[C@H](O)C(C)(C)COP(=O)([O-])OP(=O)([O-])OC[C@H]1O[C@@H](n2cnc3c(N)ncnc32)[C@H](O)[C@@H]1OP(=O)([O-])[O-])C(=O)[O-]
- succinate [succinate(2−)]: CHEBI:30031; formula C4H4O4, charge -2; SMILES O=C([O-])CCC(=O)[O-]
Reaction SMILES (left to right): C=C(CC(=O)[O-])C(=O)[O-].CC(C)(COP(=O)([O-])OP(=O)([O-])OC[C@H]1O[C@@H](N2C=NC3=C2N=CN=C3N)[C@H](O)[C@@H]1OP(=O)([O-])[O-])[C@@H](O)C(=O)NCCC(=O)NCCSC(=O)CCC(=O)[O-]>>C=C(CC(=O)SCCNC(=O)CCNC(=O)[C@H](O)C(C)(C)COP(=O)([O-])OP(=O)([O-])OC[C@H]1O[C@@H](N2C=NC3=C2N=CN=C3N)[C@H](O)[C@@H]1OP(=O)([O-])[O-])C(=O)[O-].O=C([O-])CCC(=O)[O-]
Status: approved, chemically balanced.
Cross-references: MetaCyc RXN-8987; KEGG R02407

Enzymes curated in Swiss-Prot (3 proteins, 3 organisms):
- Homo sapiens (Human): SUGCT, Succinyl-CoA:glutarate CoA-transferase (Q9HAC7; physiological direction left-to-right and right-to-left; experimental; PMID:34492704, PMID:23893049)
- Mus musculus (Mouse): Sugct, Succinyl-CoA:glutarate CoA-transferase (Q7TNE1; physiological direction left-to-right and right-to-left; by similarity)
- Rattus norvegicus (Rat): Sugct, Succinyl-CoA:glutarate CoA-transferase (Q68FU4; physiological direction left-to-right and right-to-left; by similarity)

Literature: PMID:34492704, PMID:16547052
